Organism: Homo sapiens
Source: UniProt tissue, tissue

Members (102):
ADAM23, AIFM3, AKAP5, APOE, APTX, ATL1, ATXN1L, BDNF, CACNA1A, CACNA1D, CADPS, CADPS2, CDH13, CGGBP1, CHMP2B, CHSY3, CLDND1, CNTN4, CNTN5, CRHR1, CXCR4, DARS1, DCHS2, DGKI, DIP2B, DTNBP1, EAPP, EDNRA, EMX1, EMX2, EZR, FLNB, FSD1, GABBR2, GALNT12, GALNT13, GALNT15, GALNT9, GJD3, GPR173, GRIK2, GRM7, HRH3, HSPB1, HTR3A, IQSEC3, IRAG2, ITM2C, ITPK1, KALRN
KCNH3, KCNH4, KCNMB4, KCNQ5, KNDC1, LAMC2, LIMK1, LINGO1, LRRC4C, LRRK2, LRRTM1, MAP1S, MCHR2, NDE1, NEXMIF, NRGN, NTRK2, PATE2, PIK3R5, PJA1, PRAF2, PRICKLE1, RAP1GAP, RASGRP1, RNF103, RNF220, SHANK3, SHC3, SHROOM4, SLC17A6, SLC17A7, SLC22A3, SLC29A1, SLC29A4, SLC38A2, SLITRK6, SORL1, SPHK2, ST3GAL5, STK24, STX1A, SULT4A1, SYNPO, TDP1, THOC2, TMEM25, TMEM266, TMIGD2, TRIM9, TSPOAP1
USP25, VPS41

Category: Cerebral cortex